Relations of Homo sapiens DACH2 in Comparative Toxicogenomics Database, through Pathway Commons
This database curates links between chemicals and genes. Its gene-to-gene pairs are inferred by rule, often only because both genes are linked to the same chemical, so the cited papers may not show a direct effect.

DACH2 has its expression controlled by NOG [PMID 27188386].
DACH2 is affected by 8-Br-cAMP [PMID 22079614]; Arsenic Trioxide [PMID 20458559]; Manganese [PMID 17175027]; O-methyleugenol [PMID 32234424]; aflatoxin B1 [PMID 20106945, 27153756, 30157460]; all-trans-retinoic acid [PMID 21934132]; arsenite(3-) [PMID 23974009]; benzo[a]pyrene [PMID 27901495]; dorsomorphin [PMID 27188386]; manganese(II) chloride [PMID 17175027]; panobinostat [PMID 26272509, 27188386]; paracetamol [PMID 29067470]; phenylmercury acetate [PMID 26272509, 27188386]; trichostatin A [PMID 24935251]; valproic acid [PMID 23179753, 24383497, 24935251, 25979313, 26272509, 27188386 and 2 more].